Kinetic measurements of one enzymatic reaction
Bos taurus: With a flavin as acceptor (EC 1.3.8), ACADM (Q3SZB4). Source: Separation, Properties, and regulation of Acyl Coenzyme A dehydrogenase from Bovine Heart and Liver (PMID 7059177).
  forward direction; tissue heart; inhibited by 3-Ketodecanoyl-CoA; pH 7.6, 25 °C; Ki(3-Ketodecanoyl-CoA) 8e-07 M, concentration(3-Ketodecanoyl-CoA) 0 to 5e-05 M
  forward direction; tissue heart; inhibited by 3-Ketodecanoyl-CoA; pH 7.6, 25 °C; concentration(3-Ketodecanoyl-CoA) 0 to 5e-05 M, Ki(3-Ketodecanoyl-CoA) 7.5e-08 M

Reaction: Acyl-CoA + Acceptor <-> Reduced acceptor + 2,3-Dehydroacyl-CoA (SABIO-RK)